# CHEBI:166824+CHEBI:53000+HLA-DPA1+HLA-DRB1
Organism: Homo sapiens
Identifier: complex of CHEBI:166824_CHEBI:53000_P01912_P20036

Regulation collected from pathway and interaction resources:
1. LAG3 (Lymphocyte activation gene 3 protein) inhibits CHEBI:166824+CHEBI:53000+HLA-DPA1+HLA-DRB1 [SIGNOR; PMID 35413245]